Pathway: AMP biosynthesis via salvage pathway
Organism: Mycobacterium bovis (strain BCG / Tokyo 172 / ATCC 35737 / TMC 1019)

Class: Purine metabolism

Sub-pathway: AMP from ADP
Step 1 of 1: Adenylate kinase, gene adk (JTY_0753), UniProt C1AL67, EC 2.7.4.3
  AMP + ATP = 2 ADP [RHEA:12973]
  Location: Cytoplasm
  Function: Catalyzes the reversible transfer of the terminal phosphate group between ATP and AMP. Plays an important role in cellular energy homeostasis and in adenine nucleotide metabolism.
  Evidence for the pathway: by sequence model
